MNXR123567: cis-keto-C60-meroacyl-[acp] synthetase

Reaction: a cis-keto-C60-meroacyl-[acp] (MNXM10983) + ATP (MNXM3) + H2O (WATER) = a cis-keto-C60-meroacyl-adenylate (MNXM11198) + diphosphate (MNXM11) + a soluble [acyl-carrier protein] (MNXM740695)
Mass and charge balanced.
Compounds:
- a cis-keto-C60-meroacyl-[acp] (MNXM10983; metacycM:cis-21-CP-39-keto-40-Me-C60-ACPs), C74H139N3O10PS*2, charge -1, SMILES [*]N[C@@H](COP(=O)([O-])OCC(C)(C)[C@@H](O)C(=O)NCCC(=O)NCCSC(=O)CCCCCCCCCCCCCCCCCCC[C@@H]1C[C@@H]1CCCCCCCCCCCCCCCCC(=O)C(C)CCCCCCCCCCCCCCCCCC)C([*])=O
- ATP (MNXM3; chebi:30616), C10H12N5O13P3, charge -4, SMILES NC1=NC=NC2=C1N=CN2[C@@H]1O[C@H](COP(=O)([O-])OP(=O)([O-])OP(=O)([O-])[O-])[C@@H](O)[C@H]1O
- H2O (WATER; mnx:WATER), H2O, charge 0, SMILES [H]O[H]
- a cis-keto-C60-meroacyl-adenylate (MNXM11198; metacycM:CPD1G-360), C70H127N5O9P, charge -1, SMILES CCCCCCCCCCCCCCCCCCC(C)C(=O)CCCCCCCCCCCCCCCCC1CC1CCCCCCCCCCCCCCCCCCCC(=O)OP(=O)([O-])OC[C@H]1O[C@@H](N2C=NC3=C(N)N=CN=C32)[C@H](O)[C@@H]1O
- diphosphate (MNXM11; chebi:33019), HO7P2, charge -3, SMILES [H]OP(=O)([O-])OP(=O)([O-])[O-]
- a soluble [acyl-carrier protein] (MNXM740695; metacycM:ACP), C14H25N3O8PS*2, charge -1, SMILES [*]N[C@@H](COP(=O)([O-])OCC(C)(C)[C@@H](O)C(=O)NCCC(=O)NCCS)C([*])=O
EC numbers: 6.2.1

The same reaction in each source database:
- MetaCyc RXN1G-4142 (cis-keto-C60-meroacyl-[acp] synthetase): a cis-keto-C60-meroacyl-[acp] + ATP + H2O => a cis-keto-C60-meroacyl-adenylate + diphosphate + a soluble [acyl-carrier protein]
